Pathway figure: Integration of Runx1 and the BMP signaling pathway into the SCL transcriptional network
Paper: The SCL transcriptional network and BMP signaling pathway interact to regulate RUNX1 activity. John E. Pimanda, et al. Proc Natl Acad Sci U S A. 2007 Jan 16;104(3):840-845. PMC1783401, F6
Automatic matches of the figure's words to Homo sapiens gene names (unchecked): BMP4, GATA2, ERG, SMAD1, SMAD6, RUNX1

Caption: Integration of Runx1 and the BMP signaling pathway into the SCL transcriptional network. A schematic diagram of an emerging hematopoietic transcriptional network operating within the embryo during the establishment of definitive hematopoiesis in the AGM.
